MNXR133986: reaction in the MetaNetX namespace

Reaction: N-Succinyl-D-tryptophan = N-Succinyl-L-tryptophan
Not balanced or not checked.
EC numbers: 5.1.1

The same reaction in each source database:
- SABIO-RK 9774: N-Succinyl-L-tryptophan = N-Succinyl-D-tryptophan
